# Cyclopropanecarboxylate + CoA + ATP <=> Cyclopropanecarboxyl-CoA + ADP + Orthophosphate
KEGG reaction R07828

Equation
Cyclopropanecarboxylate + CoA + ATP <=> Cyclopropanecarboxyl-CoA + ADP + Orthophosphate

Compounds
* ATP (C00002, C10H16N5O13P3)
* ADP (C00008, C10H15N5O10P2)
* Orthophosphate (C00009, H3PO4)
* CoA (C00010, C21H36N7O16P3S)
* Cyclopropanecarboxylate (C16267, C4H6O2)
* Cyclopropanecarboxyl-CoA (C16268, C25H40N7O17P3S)

Substrate-product pairs
* ATP / ADP (RC00002)
* CoA / Cyclopropanecarboxyl-CoA (RC00004)
* Cyclopropanecarboxylate / Cyclopropanecarboxyl-CoA (RC01438)

Pathways
* Aminobenzoate degradation (map00627)
* Microbial metabolism in diverse environments (map01120)

Enzymes
* (EC 6.2.1.-)

Comment
* cyclopropanecarboxylate:CoA ligase
